Automatic matches of the figure's words to Mus musculus gene names (unchecked): ras, Fina1, Gsk3b

Caption: (A) Early stage axon behavior and neurotrophic signaling during sympathetic neuron development. Diagram depicts sympathetic neuron growing along intermediate target (e.g. blood vessel) en route to final target (e.g. heart). NT3-TrkA signals through RAS/MAPK, PI3K, and GSK3β to control axon growth and branching.(B) Middle stage axon behavior and neurotrophic signaling during sympathetic neuron development. The growing axon has reached its final target and is exposed to target-derived NGF. NGF-TrkA results in the expression of Coronin-1 in the sympathetic neuron.(C) Late stage axon behavior and neurotrophic signaling during sympathetic neuron development. NT3-TrkA still activates RAS/MAPK and PI3K, but these pathways are uncoupled from axon growth and branching. NT3-TrkA activates P-GSK3β through an unknown pathway to control axon growth. NGF-TrkA-Coronin-1 signaling slows axonal growth and causes innervation of the final target.(D) Role of NT3 and NGF in the developmental stages of sympathetic axon projection and innervation of final target. Comparison of pathways involved in axon growth and branching examined here and in .
Paper: Delineating neurotrophin-3 dependent signaling pathways underlying sympathetic axon growth along intermediate targets. Austin B. Keeler, et al. Mol Cell Neurosci. 2017 Jul;82:66-75. PMC6026374, F7
Pathway figure: Delineating neurotrophin-3 dependent signaling pathways underlying sympathetic axon growth along intermediate targets
